# DVU2423 regulon

Organism: Desulfohalobium retbaense DSM 5692
Source: RegPrecise 3
Regulator type: Transcription factor
Size: 1 genes in 1 operons
Method: comparative genomics reconstruction; positions are relative to the first gene's start codon

Regulated operons:
Operon Dret_0703
  Site: GTGTGCCCTGCTTTGCATAC at -143 (score 4.1)
  Dret_0703: Transcriptional regulator, HxlR family

Biological process: Nitrogen metabolism
Regulator family: HxlR
Regulator locus tag: Dret_0703
Regulog: DVU2423 - Desulfovibrionales
